A pathway curated in 14 organisms.

Members:
- 1-carboxybiuret hydrolase subunit AtzE (EC 3.5.1.131), 1 protein: 1-carboxybiuret + H2O = urea-1,3-dicarboxylate + NH4(+)
- Allophanate hydrolase (EC 3.5.1.54), 1 protein: urea-1-carboxylate + H2O + 3 H(+) = 2 NH4(+) + 2 CO2
- 1-carboxybiuret hydrolase subunit AtzG, 1 protein

Sub-pathway: cyanurate from atrazine
Step 1 of 3:
- Atrazine chlorohydrolase (EC 3.8.1.8), 1 protein: atrazine + H2O = hydroxyatrazine + chloride + H(+)
Step 2 of 3:
- Hydroxydechloroatrazine ethylaminohydrolase (EC 3.5.4.43), 1 protein: hydroxyatrazine + H2O + H(+) = N-isopropylammelide + ethylamine
Step 3 of 3:
- N-isopropylammelide isopropyl amidohydrolase (EC 3.5.4.42), 1 protein: N-isopropylammelide + H2O + H(+) = isopropylamine + cyanurate

Sub-pathway: biuret from cyanurate
Step 1 of 1:
- Cyanuric acid amidohydrolase (EC 3.5.2.15), 14 proteins: cyanurate + H2O = 1-carboxybiuret + H(+)

Pathway: atrazine degradation (xenobiotic degradation).
